Complex: LSM2-7 complex
Organism: Saccharomyces cerevisiae S288C
Complex Portal accession: CPX-46

Sml2-7 proteins form a complex that is found associated with snR5 and pre-Rnase P in yeast nucleoli. The function of this complex is unclear.

Gene Ontology: nucleolus (GO:0005730); RNA binding (GO:0003723)

Components:
1. LSM2 (LSM complex subunit LSM2, UniProt P38203)
2. LSM4 (LSM complex subunit LSM4, UniProt P40070)
3. LSM5 (LSM complex subunit LSM5, UniProt P40089)
4. LSM7 (LSM complex subunit LSM7, UniProt P53905)
5. LSM3 (LSM complex subunit LSM3, UniProt P57743)
6. LSM6 (LSM complex subunit LSM6, UniProt Q06406)

Evidence: biological system reconstruction evidence based on inference from background scientific knowledge used in manual assertion (ECO:0005547)
References: PMID 15075370, PMID 10369684